Pathway figure: Possible Mechanisms of HMB action
Paper: Effects of beta-hydroxy-beta-methylbutyrate (HMB) on exercise performance and body composition across varying levels of age, sex, and training experience: A review. Gabriel J Wilson, et al. Nutr Metab (Lond). 2008;5:1-1. PMC2245953, F1

Caption: Possible Mechanisms of HMB action. HMBs proposed mechanisms of action include (A) Increased sarcolemal integrity via conversion to HMG-CoA reductase, (B) enhanced protein synthesis via the mTOR pathway and (C) depression of protein degradation through inhibition of the Ubiquitin pathway.
